# mRNA (guanine-N7)-methyltransferase
EC 2.1.1.56
Class: Transferases > Transferring one-carbon groups > Methyltransferases
Systematic name: S-adenosyl-L-methionine:mRNA (guanine-N7)-methyltransferase
Also called: RNMT (gene name); ABD1 (gene name); messenger ribonucleate guanine 7-methyltransferase; guanine-7-methyltransferase; messenger RNA guanine 7-methyltransferase; S-adenosyl-L-methionine:mRNA (guanine-7-N)-methyltransferase

Reaction:
- S-adenosyl-L-methionine + a 5'-(5'-triphosphoguanosine)-[mRNA] = S-adenosyl-L-homocysteine + a 5'-(N7-methyl 5'-triphosphoguanosine)-[mRNA]

Reactions in KEGG:
- S-Adenosyl-L-methionine + G(5')pppPur-mRNA + H+ <=> S-Adenosyl-L-homocysteine + m7G(5')pppR-mRNA (R03805)

Substrates:
- S-adenosyl-L-methionine; 5'-(5'-triphosphoguanosine)-[mRNA]

Products:
- S-adenosyl-L-homocysteine; 5'-(N7-methyl 5'-triphosphoguanosine)-[mRNA]

Comment:
- The terminal N7-methylguanosine facilitates gene expression in eukaryotic cells and is recognized by cap-binding proteins.

Orthologs:
- Rotavirus protein VP3 (VP3, K25310)
- Poxviridae mRNA-capping enzyme catalytic subunit (D1R, K25991)
- mRNA (guanine-N7-)-methyltransferase (RNMT, K00565): human RNMT; budding yeast ABD1; Arabidopsis AT3G20650, AT3G52210
- Asfivirus mRNA-capping enzyme (NP868R, K26429)

History:
- EC 2.1.1.56 created 1981

References:
- Ensinger MJ et al. Modification of the 5'-terminus of mRNA by soluble guanylyl and methyl transferases from vaccinia virus. Proc Natl Acad Sci U S A 72:2525-9 (1975) PMID:1058472
- Groner Y et al. Methylation and capping of RNA polymerase II primary transcripts by HeLa nuclear homogenates. Biochemistry 17:977-82 (1978) PMID:629955
- Martin SA and Moss B. Modification of RNA by mRNA guanylyltransferase and mRNA (guanine-7-)methyltransferase from vaccinia virions. J Biol Chem 250:9330-5 (1975) PMID:1194287
- Martin SA et al. Purification of mRNA guanylyltransferase and mRNA (guanine-7-) methyltransferase from vaccinia virions. J Biol Chem 250:9322-9 (1975) PMID:1194286
- Mao X et al. Yeast mRNA cap methyltransferase is a 50-kilodalton protein encoded by an essential gene. Mol Cell Biol 15:4167-74 (1995) PMID:7623811
- Pillutla RC et al. Recombinant human mRNA cap methyltransferase binds capping enzyme/RNA polymerase IIo complexes. J Biol Chem 273:21443-6 (1998) PMID:9705270
- Tsukamoto T et al. Cloning and characterization of three human cDNAs encoding mRNA (guanine-7-)-methyltransferase, an mRNA cap methylase. Biochem Biophys Res Commun 251:27-34 (1998) PMID:9790902
